butafenacil
Homo sapiens, Comparative Toxicogenomics Database, MeSH C487162

Butafenacil results in increased activity of protein:
- NR1I2 (PMID 22206814)
